Anticoagulant rodenticide interferes with carboxylation of Gla proteins in bone, Impairment of post-translational modification (carboxylation) of osteocalcin
Key event 1169, AOP-Wiki

Level of organisation: Molecular
Component: process post-translational protein modification (GO:0043687), object osteocalcin (PR:000030444), action abnormal
Component: process carboxylation reaction (MI:1139), object matrix Gla protein (mouse) (PR:P19788), action decreased

Part of:
- Anticoagulant rodenticide inhibition of vitamin K epoxide reductase resulting coagulopathy and hemorrhage (AOP 187, as molecular initiating event)